Possible Homo sapiens genes, matched automatically to the figure's text: MTOR, SQSTM1, BECN1, PIK3C3, PTP4A3, ATG5

Caption: Figure 5. A model illustrates the involvement of PTP4A3 in multiple steps of canonical autophagy pathway. 1) PTP4A3 acts as an activator to promote autophagosome formation in a PIK3C3-BECN1-dependent manner; 2) PTP4A3 accelerates LC3-I to LC3-II conversion in an ATG5-dependent manner; 3) PTP4A3 enhances the degradation of SQSTM1, a key autophagy substrate; 4) PTP4A3 itself is a novel autophagic substrate. Sites of action of drug treatments (rapamycin, pepstatin and E64D, CQ, Baf A1) are indicated at where appropriate.
Paper: A role of autophagy in PTP4A3-driven cancer progression. Yu-Han Huang, et al. Autophagy. 2014 Oct 1;10(10):1787-1800. PMC4198363
Pathway figure: A role of autophagy in PTP4A3-driven cancer progression
